Pathway figure: Mutant ATX3 triggers neuronal death
Paper: Determining the Fate of Neurons in SCA3: ATX3, a Rising Decision Maker in Response to DNA Stresses and Beyond. Yingfeng Tu, et al. Front Cell Dev Biol. 2020;8:619911. PMC7793700, F3

Caption: Mutant ATX3 triggers neuronal death. (1) Expanded ATX3 inhibits the phosphatase activity of PNKP, leading to persistent accumulation of DNA damage and prolonged activation of p53 and PKC proapoptotic pathway, which are responsible for neuron loss in SCA3; (2) PolyQ-expanded ATX3 also obtains augmented deubiquitinase activity toward p53, resulting in enhanced stability and activity of p53 and consequent p53-mediated neuronal cell death.
